A drug

## Properties
- Type: Monoclonal antibody

## Efficacy
- Immunosuppressant, Anti-CD25 antibody

## Diseases
- Prophylaxis of acute organ rejection

## Targets
- IL2RA (CD25)

## Pathways of the targets
- Cytokine-cytokine receptor interaction (hsa04060)
- Endocytosis (hsa04144)
- JAK-STAT signaling pathway (hsa04630)
- Hematopoietic cell lineage (hsa04640)

## Class
- Immunological agent
- DG02019  Interleukin inhibitor

The drug described above: Basiliximab (USAN/INN)
KEGG drug D03058
Also called: Basiliximab (genetical recombination) (JAN); Simulect (TN)

## Classification
- Anatomical Therapeutic Chemical (ATC) classification > L ANTINEOPLASTIC AND IMMUNOMODULATING AGENTS > L04 IMMUNOSUPPRESSANTS > L04A IMMUNOSUPPRESSANTS > L04AC Interleukin inhibitors > L04AC02 Basiliximab
- USP drug classification > Immunological Agents > Immunological Agents, Other > Interleukin Blockers > Basiliximab
- Therapeutic category of drugs in Japan > 6  Agents against pathologic organisms and parasites > 63  Biological preparations > 639  Miscellaneous > 6399  Others
- Drug groups > Immunological agent > DG02019  Interleukin inhibitor
- Target-based classification of drugs > Signaling molecules and receptors > Cytokine receptors > Interleukin receptors > IL2RA (CD25)
- New drug approvals in Europe [br08329.html] > European public assessment reports (EPAR) authorised medicine
- New drug approvals in Japan [br08318.html] > Drugs with new active ingredients

## Comment
- Therapeutic category: 6399
- ATC code: L04AC02
- Product: D03058<JP/US>

## Cross-references
- CAS: 179045-86-4
- PubChem: 17397213
- J-GLOBAL: J1.892.794B
